Curated chemical-gene interactions, Comparative Toxicogenomics Database
Organism: Homo sapiens

The compound results in increased expression of mRNA:
- POLH (PMID 25125662)

Interactions in context:
- 4-(diethylamino)benzaldehyde inhibits the reaction [ALDH1A1 protein results in decreased susceptibility to the compound] (PMID 8662658)
- ALDH1A1 protein results in decreased susceptibility to the compound (PMID 8662658)
- BAX promotes the reaction [the compound results in increased activity of CASP8 protein] (PMID 11723234)
- BAX protein promotes the reaction [the compound results in increased activity of CASP9 protein] (PMID 11723234)
- BAX results in increased susceptibility to the compound (PMID 11723234)
- BCL2 inhibits the reaction [the compound results in increased activity of CASP8 protein] (PMID 11723234)
- BCL2 protein inhibits the reaction [the compound results in increased cleavage of PARP1 protein] (PMID 11723234)
- BCL2 protein results in decreased susceptibility to the compound (PMID 11723234)
- OGG1 protein results in decreased susceptibility to the compound (PMID 11181913)
- POLH protein results in decreased susceptibility to the compound (PMID 25125662)

Effects on cell and tissue processes:
- the compound results in increased cell death, in K562 Cells (PMID 11154978)
- the compound results in increased positive regulation of cell death, in MCF-7 Cells (PMID 25125662)
- POLH protein inhibits the reaction [the compound results in increased positive regulation of cell death], in MCF-7 Cells (PMID 25125662)

Compound: mafosfamide (MeSH C048341)
